URA3 (SGD:S000000747)
GO-CAM causal activity model. Organism: Saccharomyces cerevisiae S288C.

Annotated activities:
- URA3 acts in 'de novo' pyrimidine nucleobase biosynthetic process [mutant phenotype: PMID 5651325]
- URA3 acts in UMP biosynthetic process [direct assay: PMID 2061334]
- URA3 has orotidine-5'-phosphate decarboxylase activity [mutant phenotype: PMID 4550660]
Other statements:
- URA3 (located in cytosol) [direct assay: PMID 18812321]